Automatic matches of the figure's words to Homo sapiens gene names (unchecked): AGO4, AGO1, AGO2

Caption: Biogenesis of small RNAs in plants. In the RdDM pathway (upper panel) ncRNA produced by RNA polymerase IV (Pol IV) serves as a substrate for the production of dsRNA by RNA-dependent RNA polymerase RDR6 and subsequent processing into hc-siRNA by DCL3. The transcript synthesized by RNA polymerase V (Pol V) guides a siRNA-loaded silencing complex, which contains an AGO protein, to specific genomic loci. This action initiates DNA methylation and the recruitment of the DDR chromatin-modifying complex. Other classes of sRNAs, miRNAs and tasiRNAs (lower panel) are encoded by their own genes and transcribed by RNA polymerase II (Pol II). Primary pri-miRNA transcripts undergo sequential processing by the microprocessor complex, which consists of three core proteins: HYL1, DCL1, and SE. This processing yields miRNA/miRNA* duplexes, which are then methylated by the HEN1 methyltransferase and transported to the cytoplasm by the exportin HST1. The production of trans-acting siRNAs (tasiRNAs) and secondary siRNAs from dsRNA substrates can be initiated by miRNA-guided cleavage occurring in the cytoplasm. This depends on the slicing activity of AGO proteins, which has been documented for AGO1, AGO2, AGO4, AGO7, and AGO10
Paper: RNA interference and turnover in plants -a complex partnership. Michal Krzyszton, et al. Front Plant Sci. 2025;16(NA). PMC12259633, F1
Pathway figure: Biogenesis of small RNAs in plants
